MNXR183953: alpha-mannosidase

Reaction: alpha-D-mannopyranose + Alcohol = alpha-D-mannose derivative + H2O
Not balanced or not checked.
Compounds:
- alpha-D-mannopyranose (MNXM1364106; chebi:28729), C6H12O6, charge 0, SMILES OC[C@H]1O[C@H](O)[C@@H](O)[C@@H](O)[C@@H]1O
- Alcohol (MNXM730847; seedM:cpd00057), HO*, charge 0, SMILES [*]O[H]
- alpha-D-mannose derivative (MNXM3535; chebi:27535), C6H11O6*, charge 0, SMILES [*]O[C@H]1O[C@H](CO)[C@@H](O)[C@H](O)[C@@H]1O
- H2O (WATER; mnx:WATER), H2O, charge 0, SMILES [H]O[H]
EC numbers: 3.2.1.24 (alpha-mannosidase)

The same reaction in each source database:
- ModelSEED rxn41279: H2O + Alpha-D-Mannosides = Alcohol + alpha-D-Mannose
